TRNA modification in Bartonella bacilliformis (strain ATCC 35685 / KC583 / Herrer 020/F12,63)

Class: tRNA modification

Member: tRNA-cytidine(32) 2-sulfurtransferase, gene ttcA (BARBAKC583_0825), UniProt A1UT10, EC 2.8.1.-
  cytidine(32) in tRNA + S-sulfanyl-L-cysteinyl-[cysteine desulfurase] + AH2 + ATP => 2-thiocytidine(32) in tRNA + L-cysteinyl-[cysteine desulfurase] + A + AMP + diphosphate + H(+) [RHEA:57048]
  Cofactors: Mg(2+), [4Fe-4S] cluster
  Location: Cytoplasm
  Function: Catalyzes the ATP-dependent 2-thiolation of cytidine in position 32 of tRNA, to form 2-thiocytidine (s(2)C32). The sulfur atoms are provided by the cysteine/cysteine desulfurase (IscS) system.
  Evidence for the pathway: by sequence model
